Organism: Homo sapiens
Source: miRTarBase
Content: experimentally tested microRNA to target interactions; genes are those of the organism named

Weak evidence from HITS-CLIP, PMID 22927820 (1):
- PKD1 (polycystin 1, transient receptor potential channel interacting)

Weak evidence from HITS-CLIP, PMID 23313552 (1):
SERBP1

Weak evidence from HITS-CLIP, PMID 23824327 (1):
- ZNF699 (zinc finger protein 699)

Weak evidence from HITS-CLIP, PMID 28735896 (1):
COPS7B

Weak evidence from PAR-CLIP, PMID 20371350 (2):
LIMCH1 OPA3

Weak evidence from PAR-CLIP, PMID 21572407 (4):
- FAM222B (family with sequence similarity 222 member B)
- ERC1 (ELKS/RAB6-interacting/CAST family member 1)
- OCRL (OCRL inositol polyphosphate-5-phosphatase)
- ADM (adrenomedullin)

Weak evidence from PAR-CLIP, PMID 22012620 (1):
RBM28

Weak evidence from PAR-CLIP, PMID 22291592 (1):
BAIAP3

Weak evidence from PAR-CLIP, PMID 23446348 (1):
- SKI (SKI proto-oncogene)

Weak evidence from PAR-CLIP, PMID 23592263 (2):
- PPFIA3 (PPFI scaffold protein A3)
- RAI1 (retinoic acid induced 1)

Weak evidence from PAR-CLIP, PMID 26701625 (3):
ANKRD52, ERO1A, R3HDM4

Weak evidence from PAR-CLIP, PMID 27292025 (2):
- SPON2 (spondin 2)
- MPRIP (myosin phosphatase Rho interacting protein)

microRNA: hsa-miR-4462
